DAB2IP predicts treatment response and prognosis of ESCC patients and modulates its radiosensitivity through enhancing IR-induced activation of the ASK1-JNK pathway
DAB2IP predicts treatment response and prognosis of ESCC patients and modulates its radiosensitivity through enhancing IR-induced activation of the ASK1-JNK pathway. Zhuting Tong, et al. Cancer Cell Int. 2022;22:106. PMC8897861, F6

Proposed schematic representation for the molecular mechanism of DAB2IP-inducedregulation of radiosensitivity in ESCC cells. In ESCC cells with low or no expression of DAB2IP, IR causes increased levels of intracellular reactive oxygen species (ROS), leading to the dephosphorylation of Ser-966 of ASK1, which consequently triggers dissociation of Trx and 14-3-3 from ASK1, ultimately resulting in a basic activated status of the ASK1-JNK pathway and causing ESCC cells to exhibit low sensitivity/or resistance to radiotherapy. In ESCC cells with normal or overexpression of DAB2IP, the IR-induced ROS stimulates dephosphorylation of Ser-966 of ASK1, thereby releasing of 14-3-3 and Trx from ASK1. This step is necessary but not sufficient for ASK1-enhanced activation. After 14-3-3 and Trx are released from ASK1, DAB2IP preferentially binds to the locus surrounding the Ser966-dephosphorylated site of ASK1, which consequently facilitates dissociation of 14-3-3 from ASK1 and enhances ASK1 kinase activity, ultimately leading to an over-activation of ASK1-JNK signaling and ESCC cells with high sensitivity to radiotherapy
